kaempferide + S-adenosyl-L-methionine = 7,4'-O-dimethylkaempferol + S-adenosyl-L-homocysteine + H(+)
Rhea reaction RHEA:74775

Left side:
- kaempferide [kaempferide(1−)]: CHEBI:58925; formula C16H11O6, charge -1; SMILES COc1ccc(-c2oc3cc(O)cc(O)c3c(=O)c2[O-])cc1
- S-adenosyl-L-methionine [S-adenosyl-L-methionine zwitterion]: CHEBI:59789; formula C15H23N6O5S, charge 1; SMILES C[S+](CC[C@H]([NH3+])C(=O)[O-])C[C@H]1O[C@@H](n2cnc3c(N)ncnc32)[C@H](O)[C@@H]1O
Right side:
- 7,4'-O-dimethylkaempferol [7,4'-O-dimethylkaempferol 3-olate]: CHEBI:194067; formula C17H13O6, charge -1; SMILES COc1ccc(-c2oc3cc(OC)cc(O)c3c(=O)c2[O-])cc1
- S-adenosyl-L-homocysteine [S-adenosyl-L-homocysteine zwitterion]: CHEBI:57856; formula C14H20N6O5S, charge 0; SMILES Nc1ncnc2c1ncn2[C@@H]1O[C@H](CSCC[C@H]([NH3+])C(=O)[O-])[C@@H](O)[C@H]1O
- H(+) [hydron]: CHEBI:15378; formula H, charge 1; SMILES [H+]
Reaction SMILES (left to right): COC1=CC=C(C2=C([O-])C(=O)C3=C(C=C(O)C=C3O)O2)C=C1.C[S+](CC[C@H]([NH3+])C(=O)[O-])C[C@H]1O[C@@H](N2C=NC3=C2N=CN=C3N)[C@H](O)[C@@H]1O>>COC1=CC=C(C2=C([O-])C(=O)C3=C(C=C(OC)C=C3O)O2)C=C1.NC1=NC=NC2=C1N=CN2[C@@H]1O[C@H](CSCC[C@H]([NH3+])C(=O)[O-])[C@@H](O)[C@H]1O.[H+]
Status: approved, chemically balanced.
Gene Ontology function: GO:0102450 kaempferide 7-O-methyltransferase activity
Cross-references: MetaCyc RXN-13936

Enzymes curated in Swiss-Prot (2 proteins, 2 organisms):
- Solanum habrochaites (Wild tomato) (Lycopersicon hirsutum): MOMT2, Myricetin 7/4'-O-methyltransferase 2 (F2YTN5; physiological direction left-to-right; experimental; PMID:21343428)
- Solanum lycopersicum (Tomato) (Lycopersicon esculentum): MOMT2, Myricetin 7/4'-O-methyltransferase 2 (A0A3Q7GYG2; physiological direction left-to-right; by similarity)

Literature: PMID:21343428
